Caption: Curated metabolic pathway of key metabolism changes in a SARS-CoV-2 ferret model during post- shedding. Note, red-colored metabolites are identified features that are upregulated during post-shedding relative to viral shedding events; blue-colored metabolites are identified features that are downregulated during post-shedding relative to viral shedding events. Key metabolic pathways of interest identified from the pathway enrichment and impact analysis are annotated green. The data for individual pathway metabolites is presented in the .
Paper: Metabolic Profiling from an Asymptomatic Ferret Model of SARS-CoV-2 Infection. David J. Beale, et al. Metabolites. 2021 May;11(5):327. PMC8160988, F7
Pathway figure: Metabolic Profiling from an Asymptomatic Ferret Model of SARS-CoV-2 Infection
